Caption: Schematic diagram of the HER4-JAK2-STAT5 pathway modeled in this paper. More details are available in the Methods section. We introduced cytoplasmic and nuclear compartments and transport reactions between the compartments as indicated. The heterodimerization reactions are indicated with a side branch from HER4 and not shown explicitly
Paper: Time-dependent antagonist-agonist switching in receptor tyrosine kinase-mediated signaling. Alokendra Ghosh, et al. BMC Bioinformatics. 2019;20:242. PMC6521356, F3
Pathway figure: HER4-JAK2-STAT5 pathway modeled in this paper
